Pathway: UMP biosynthesis via de novo pathway
Organism: Rubrivivax gelatinosus (strain NBRC 100245 / IL144)

Class: Pyrimidine metabolism

Sub-pathway: (S)-dihydroorotate from bicarbonate
Step 1 of 3: Carbamoyl phosphate synthase small chain, gene carA (RGE_33300), UniProt Q9JP87, EC 6.3.5.5
  hydrogencarbonate + L-glutamine + 2 ATP + H2O = carbamoyl phosphate + L-glutamate + 2 ADP + phosphate + 2 H(+) [RHEA:18633]
  L-glutamine + H2O = L-glutamate + NH4(+) [RHEA:15889]
  Evidence for the pathway: by sequence model
